Reaction: hexadecanoate (MNXM108) + 7 ADP (MNXM40333) + 14 NADP(+) (MNXM5) + 8 CoA (MNXM727276) + 7 phosphate (MNXM9) = 8 acetyl-CoA (MNXM1104266) + 6 H(+) (MNXM1) + 7 ATP (MNXM3) + 14 NADPH (MNXM738702) + H2O (WATER)
Mass and charge balanced.

The same reaction in each source database:
- ModelSEED: H2O + 7 ATP + 14 NADPH + 8 Acetyl-CoA + 6 H+ = 14 NADP + 7 ADP + 7 Phosphate + 8 CoA + Palmitate

Names: FA_Synth

Source identifiers: ModelSEED rxn30666
MetaNetX MNXR179332
